# thioglycine synthase
KEGG ortholog K24409
Symbol: ycaO
EC: 6.2.2.1

Functional classification:
  KEGG Orthology (KO) > Not Included in Pathway or Brite > Unclassified: metabolism > Enzymes with EC numbers
  Enzymes > 6. Ligases > 6.2  Forming carbon-sulfur bonds > 6.2.2  Amide-thiol ligases > 6.2.2.1  thioglycine synthase

Cross-references:
  COG: COG1944

References:
  Mahanta N et al. Enzymatic reconstitution of ribosomal peptide backbone thioamidation. Proc Natl Acad Sci U S A 115:3030-3035 (2018) PMID:29507203
